Diclofenac
organism not stated, Comparative Toxicogenomics Database, MeSH D004008

Diclofenac results in decreased activity of protein:
- PTGS2 (PMID 14510637)
- SLCO1C1 (PMID 38761188)

Diclofenac results in decreased expression of protein:
- IL6 (PMID 11950021)

Interactions in context:
- CYP2C9 protein affects the hydroxylation of Diclofenac (PMID 15044613)
- CYP2C9 protein results in increased oxidation of Diclofenac (PMID 24552538)
- [CYP2C9 protein results in increased oxidation of Diclofenac] which results in increased chemical synthesis of 4'-hydroxydiclofenac (PMID 24552538)
- CYP3A4 protein results in increased hydroxylation of Diclofenac (PMID 27130197)
- Diclofenac inhibits the reaction [IL1B results in increased expression of IL6 protein] (PMID 11950021)
- Diclofenac inhibits the reaction [SLC22A8 protein results in increased uptake of steviol metabolite] (PMID 26525112)
- Diclofenac inhibits the reaction [SLCO1C1 protein results in increased uptake of Thyroxine] (PMID 38761188)
- Diclofenac inhibits the reaction [SNCA protein binds to SNCA protein] (PMID 18164319)

Effects on cell and tissue processes:
- Diclofenac inhibits the reaction [Rosiglitazone results in increased cell differentiation], in Adipocytes (PMID 17614770)
- Diclofenac results in decreased peptidase activity (PMID 38266663)
